Biosynthesis of HTTPCA, prepiscibactin, piscibactin in Photorhabdus laumondii subsp. laumondii

Organism: Photorhabdus laumondii subsp. laumondii (NCBI taxon 141679)
Biosynthetic class: NRPS, Type I; PKS
Locus: CP024901.1, positions 2700417-2756939. Evidence linking the locus to the compound: Heterologous expression
Annotation: completeness unknown, quality questionable.

Compounds
- HTTPCA
- prepiscibactin
- piscibactin: bioactivity: siderophore

Genes, in cluster order
- PluTT01m_11855 (AXG47393.1; 146 aa, - strand): type VI secretion system baseplate subunit TssE
- PluTT01m_11860 (AXG47394.1; 164 aa, - strand): Hcp1 family type VI secretion system effector
- PluTT01m_11865 (AXG49839.1; 493 aa, - strand): type VI secretion system contractile sheath large subunit
- PluTT01m_11870 (AXG47395.1; 183 aa, - strand): type VI secretion system contractile sheath small subunit
- PluTT01m_11875 (AXG47396.1; 84 aa, + strand): toxin-antitoxin system HicB family antitoxin
- PluTT01m_11880 (AXG47397.1; 291 aa, - strand): DNA-packaging protein
- PluTT01m_11885 (35 aa, - strand): VapC toxin family PIN domain ribonuclease
- PluTT01m_11890 (AXG47398.1; 90 aa, + strand): ribbon-helix-helix protein, CopG family
- PluTT01m_11895 (AXG47399.1; 96 aa, + strand): type II toxin-antitoxin system RelE/ParE family toxin
- PluTT01m_11900 (43 aa, - strand): VapC toxin family PIN domain ribonuclease
- PluTT01m_11905 (59 aa, + strand): IS1595 family transposase
- PluTT01m_11910 (AXG47400.1; 92 aa, - strand): putative addiction module antidote protein
- PluTT01m_11915 (AXG47401.1; 100 aa, - strand): type II toxin-antitoxin system RelE/ParE family toxin
- PluTT01m_11920 (AXG47402.1; 46 aa, + strand): hypothetical protein
- PluTT01m_11925 (63 aa, - strand): transposon DNA-invertase
- PluTT01m_11930 (30 aa, - strand): class A beta-lactamase
- PluTT01m_11935 (AXG47403.1; 617 aa, + strand): polyurethanase
- PluTT01m_11940 (AXG47404.1; 341 aa, - strand): IS630 family transposase ISPlu3. predicted role: other
- PluTT01m_11945 (AXG47405.1; 323 aa, - strand): AraC family transcriptional regulator. predicted role: regulatory
- PluTT01m_11950 (AXG47406.1; 668 aa, + strand): TonB-dependent receptor. predicted role: transport
- PluTT01m_11955 (AXG47407.1; 414 aa, + strand): MFS transporter. predicted role: transport
- PluTT01m_11960 (AXG47408.1; 599 aa, + strand): ABC transporter ATP-binding protein. predicted role: transport
- PluTT01m_11965 (AXG47409.1; 586 aa, + strand): ABC transporter ATP-binding protein. predicted role: transport
- PluTT01m_11970 (AXG47410.1; 2049 aa, + strand): non-ribosomal peptide synthetase. predicted role: biosynthetic; domain order PP-binding - Heterocyclization - AMP-binding - PCP - Heterocyclization - PCP
- PluTT01m_11975 (AXG47411.1; 3908 aa, + strand): hybrid non-ribosomal peptide synthetase/type I polyketide synthase. predicted role: biosynthetic; domain order PKS_KS(Hybrid-KS) - PKS_AT - PKS_KR - PKS_PP - Heterocyclization - cMT - PCP - Heterocyclization - AMP-binding - PCP - Thioesterase
- PluTT01m_11980 (AXG47412.1; 365 aa, + strand): hypothetical protein. predicted role: other
- PluTT01m_11985 (AXG49840.1; 268 aa, + strand): thioesterase. predicted role: biosynthetic, additional; domain order Thioesterase
- PluTT01m_11990 (AXG47413.1; 977 aa, + strand): salicylate synthase. predicted role: biosynthetic; domain order AMP-binding
- PluTT01m_11995 (AXG47414.1; 388 aa, + strand): oxalate decarboxylase
- PluTT01m_12000 (AXG47415.1; 335 aa, + strand): Txp40, insecticidal toxin (previously name A24tox)
- PluTT01m_12005 (AXG47416.1; 347 aa, - strand): acyltransferase
- PluTT01m_12010 (AXG47417.1; 218 aa, - strand): SGNH/GDSL hydrolase family protein
- PluTT01m_12015 (AXG47418.1; 84 aa, + strand): antitoxin
- PluTT01m_12020 (39 aa, + strand): plasmid stabilization protein ParE
- PluTT01m_12025 (AXG47419.1; 309 aa, + strand): hypothetical protein
- PluTT01m_12030 (AXG47420.1; 228 aa, + strand): hypothetical protein
- PluTT01m_12035 (AXG47421.1; 587 aa, - strand): cytochrome-c oxidase. predicted role: biosynthetic, additional
- PluTT01m_12040 (AXG47422.1; 104 aa, + strand): hypothetical protein
- PluTT01m_12045 (AXG47423.1; 146 aa, - strand): OsmC family peroxiredoxin
- PluTT01m_12050 (AXG47424.1; 144 aa, - strand): DUF29 domain-containing protein
- PluTT01m_12055 (AXG47425.1; 402 aa, - strand): tyrosine transporter TyrP

Assembly line
Modules named Unk have no recorded position, so they may be out of order or listed twice.
Module Unk01 on PluTT01m_11970 (NRPS type1): adenylation selecting cysteine [Structure-based inference [PMID 31611640]]
Module Unk02 on PluTT01m_11975 (NRPS type1): adenylation selecting cysteine [Structure-based inference [PMID 31611640]]

References: PMID 31611640, doi:10.1007/s00775-021-01916-1